Pathway figure: Aortic dissection pathogenesis
Paper: New Insights into Molecular Mechanisms and Radiomics in Non-Contrast CT for Aortic Dissection: A Case Report and Literature Review. Jian-Cheng Tian, et al. Life (Basel). 2026 Jan;16(1). PMC12843203, F3
Candidate Homo sapiens genes, from OCR of the figure and alias matching: SMAD2, SMAD3, RHOA, ROCK1

Caption: Aortic dissection pathogenesis. Injured vascular smooth muscle cells secrete chemokines, promoting inflammatory cell infiltration into the aortic wall, including T lymphocytes and monocytes. Activated dendritic cells release chemotactic mediators that recruit macrophages and CD4+ T cells. These immune cells secrete proinflammatory cytokines, resulting in elastic fiber fragmentation and medial degeneration. Imbalance between proteases and their inhibitors enhances proteolytic activity, impairing extracellular matrix remodeling. The TGF-β signaling pathway regulates cell proliferation, apoptosis, and matrix homeostasis through the Smad2/3-Smad4 complex, while its noncanonical pathways (ROCK and MAPK) also participate in aortic aneurysm progression and dissection pathogenesis, ultimately leading to structural deterioration of the aortic wall. (Figure 3 is an original schematic based on published literature)
